MNXR200301: reaction in the MetaNetX namespace

Reaction: diphosphate + a [SimA NRPS]-intermediate 6 + H(+) + AMP = a [SimA NRPS]-intermediate 5 + (2S)-2-aminobutanoate + ATP
Mass and charge balanced.
EC numbers: 6.2.1

The same reaction in each source database:
- MetaCyc RXN-23800: ATP + (S)-2-aminobutanoate + a [SimA NRPS]-intermediate 5 => a [SimA NRPS]-intermediate 6 + AMP + diphosphate + H+
